MNXR194977: hercynylcysteine S-oxide lyase

Reaction: ergothioneine (thione form) (MNXM1092957) + pyruvate (MNXM23) + NH4(+) (MNXM729302) + Acceptor (MNXM8975) = S-(hercyn-2-yl)-L-cysteine S-oxide (MNXM1100503) + Reduced acceptor (MNXM1102420)
Not balanced or not checked.
EC numbers: 4.4.1.36 (hercynylcysteine S-oxide lyase)

The same reaction in each source database:
- SABIO-RK 15547: Reduced acceptor + S-(Hercyn-2-yl)-L-cysteine S-oxide = Pyruvate + NH3 + Acceptor + Ergothioneine
